Phosphatidylethanolamine biosynthesis in Cereibacter sphaeroides (strain KD131 / KCTC 12085) (Rhodobacter sphaeroides)

Class: Phospholipid metabolism

Sub-pathway: phosphatidylethanolamine from CDP-diacylglycerol
Step 2 of 2: Phosphatidylserine decarboxylase proenzyme, gene psd (RSKD131_2077), UniProt B9KLR2, EC 4.1.1.65
  a 1,2-diacyl-sn-glycero-3-phospho-L-serine + H(+) = a 1,2-diacyl-sn-glycero-3-phosphoethanolamine + CO2 [RHEA:20828]
  Cofactors: pyruvate
  Location: Cell membrane; Peripheral membrane protein
  Evidence for the pathway: by sequence model
